TEAD1 (TEA domain family member 1 (SV40 transcriptional enhancer factor))
Signalling relations curated in SPIKE. Organism: Homo sapiens.

- Interacts with: POU2F1 [PMID 8423815]; TEAD1 [PMID 8423815]; TEAD1 [PMID 8423815]; TBP [PMID 8423815]